MNXR118936: reaction in the MetaNetX namespace

Reaction: NADH (MNXM10) + 5-cis, 7-trans-3-oxo-tetradecadienoyl-CoA (MNXM147848) + H(+) (MNXM1) = (3R)-hydroxy- 5-cis, 7-trans-tetradecadienoyl-CoA (MNXM147784) + NAD(+) (MNXM8)
Mass and charge balanced.
Compounds:
- NADH (MNXM10; chebi:57945), C21H27N7O14P2, charge -2, SMILES NC(=O)C1=CN([C@@H]2O[C@H](COP(=O)([O-])OP(=O)([O-])OC[C@H]3O[C@@H](N4C=NC5=C4N=CN=C5N)[C@H](O)[C@@H]3O)[C@@H](O)[C@H]2O)C=CC1
- 5-cis, 7-trans-3-oxo-tetradecadienoyl-CoA (MNXM147848; metacycM:CPD-15687), C35H52N7O18P3S, charge -4, SMILES CCCCCC/C=C/C=C\CC(=O)CC(=O)SCCNC(=O)CCNC(=O)[C@H](O)C(C)(C)COP(=O)([O-])OP(=O)([O-])OC[C@H]1O[C@@H](N2C=NC3=C2N=CN=C3N)[C@H](O)[C@@H]1OP(=O)([O-])[O-]
- H(+) (MNXM1; mnx:PROTON), H, charge 1, SMILES [H+]
- (3R)-hydroxy- 5-cis, 7-trans-tetradecadienoyl-CoA (MNXM147784; metacycM:CPD-15686), C35H54N7O18P3S, charge -4, SMILES CCCCCC/C=C/C=C\C[C@@H](O)CC(=O)SCCNC(=O)CCNC(=O)[C@H](O)C(C)(C)COP(=O)([O-])OP(=O)([O-])OC[C@H]1O[C@@H](N2C=NC3=C2N=CN=C3N)[C@H](O)[C@@H]1OP(=O)([O-])[O-]
- NAD(+) (MNXM8; chebi:57540), C21H26N7O14P2, charge -1, SMILES NC(=O)C1=CC=C[N+]([C@@H]2O[C@H](COP(=O)([O-])OP(=O)([O-])OC[C@H]3O[C@@H](N4C=NC5=C4N=CN=C5N)[C@H](O)[C@@H]3O)[C@@H](O)[C@H]2O)=C1
EC numbers: 1.1.1.M19

The same reaction in each source database:
- MetaCyc RXN-14798: (3R)-hydroxy- 5-cis, 7-trans-tetradecadienoyl-CoA + NAD+ => 5-cis, 7-trans-3-oxo-tetradecadienoyl-CoA + NADH + H+
- ModelSEED rxn42038: NAD + (3R)-hydroxy- 5-cis, 7-trans-tetradecadienoyl-CoA = NADH + H+ + 5-cis, 7-trans-3-oxo-tetradecadienoyl-CoA
